(GalNAc)3 (GlcNAc)1 (LFuc)1
KEGG glycan G03180

[Properties]
  Mass: 976.9
  Composition: (GalNAc)3 (GlcNAc)1 (LFuc)1

[Cross-references]
  CCSD
  GlyTouCan: G80353UO
  JCGGDB: JCGG-STR010015
